1,6-anhydro-N-acetylmuramate degradation in Bordetella bronchiseptica (strain ATCC BAA-588 / NCTC 13252 / RB50) (Alcaligenes bronchisepticus)

Class: Amino-sugar metabolism

Member: Anhydro-N-acetylmuramic acid kinase, gene anmK (BB4352), UniProt Q7WFC8, EC 2.7.1.170
  1,6-anhydro-N-acetyl-beta-muramate + ATP + H2O = N-acetyl-D-muramate 6-phosphate + ADP + H(+) [RHEA:24952]
  Function: Catalyzes the specific phosphorylation of 1,6-anhydro-N-acetylmuramic acid (anhMurNAc) with the simultaneous cleavage of the 1,6-anhydro ring, generating MurNAc-6-P. Is required for the utilization of anhMurNAc either imported from the medium or derived from its own cell wall murein, and thus plays a role in cell wall recycling.
  Evidence for the pathway: by sequence model
